# octanoyl-CoA:electron-transfer flavoprotein 2-oxidoreductase
KEGG reaction R03777

Equation
Octanoyl-CoA + FAD <=> trans-Oct-2-enoyl-CoA + FADH2

Compounds
FAD (C00016, C27H33N9O15P2)
FADH2 (C01352, C27H35N9O15P2)
Octanoyl-CoA (C01944, C29H50N7O17P3S)
trans-Oct-2-enoyl-CoA (C05276, C29H48N7O17P3S)

Substrate-product pairs
Octanoyl-CoA / trans-Oct-2-enoyl-CoA (RC00052)
FAD / FADH2 (RC00126)

Pathways
Fatty acid degradation (map00071)
Metabolic pathways (map01100)
Fatty acid metabolism (map01212)

Modules
beta-Oxidation (M00087)

Enzymes
acyl-CoA oxidase (EC 1.3.3.6)
and (EC 1.3.8.7)
1.3.99.14 cyclohexanone dehydrogenase (EC 1.3.8.8)
(EC 1.3.99.-)

Orthologs
acyl-CoA oxidase (ACOX1_3, POX1, K00232): human ACOX1, ACOX3; budding yeast POX1; Arabidopsis ACX3, ACX6, ACX5, AT3G06690, ACX4, ACX1, ACX2
acyl-CoA dehydrogenase (ACADM, acd, K00249): human ACADM; Arabidopsis IBR3
long-chain-acyl-CoA dehydrogenase (ACADL, K00255): human ACADL
acyl-CoA dehydrogenase (fadE, K06445): E. coli fadE

Cross-references
RHEA: 30946
